washc4 (ZFIN:ZDB-GENE-100427-4)
GO-CAM causal activity model. Organism: Danio rerio.

Annotated activities:
- washc4 acts causally upstream of or within regulation of autophagy [mutant phenotype: PMID 30010465]